Organism: Actinobacillus succinogenes (strain ATCC 55618 / DSM 22257 / CCUG 43843 / 130Z)

Sub-pathway: precorrin-2 from uroporphyrinogen III
Step 1 of 1: Siroheme synthase, gene cysG (Asuc_1691), UniProt A6VPZ6, EC 2.1.1.107, 1.3.1.76, 4.99.1.4
  uroporphyrinogen III + 2 S-adenosyl-L-methionine = precorrin-2 + 2 S-adenosyl-L-homocysteine + H(+) [RHEA:32459]
  precorrin-2 + NAD(+) = sirohydrochlorin + NADH + 2 H(+) [RHEA:15613]
  siroheme + 2 H(+) = sirohydrochlorin + Fe(2+) [RHEA:24360]
  Evidence for the pathway: by sequence model

Sub-pathway: sirohydrochlorin from precorrin-2
Step 1 of 1: Siroheme synthase, gene cysG (Asuc_1691), UniProt A6VPZ6, EC 2.1.1.107, 1.3.1.76, 4.99.1.4
  uroporphyrinogen III + 2 S-adenosyl-L-methionine = precorrin-2 + 2 S-adenosyl-L-homocysteine + H(+) [RHEA:32459]
  precorrin-2 + NAD(+) = sirohydrochlorin + NADH + 2 H(+) [RHEA:15613]
  siroheme + 2 H(+) = sirohydrochlorin + Fe(2+) [RHEA:24360]
  Evidence for the pathway: by sequence model

Pathway: adenosylcobalamin biosynthesis (cofactor biosynthesis) in Actinobacillus succinogenes (strain ATCC 55618 / DSM 22257 / CCUG 43843 / 130Z).
